oleoyl-estrone
Rattus norvegicus, Comparative Toxicogenomics Database, MeSH C108709

Oleoyl-estrone results in decreased expression of mRNA:
- Acaca, Acadvl, Adcy4, Cpt1b, Cyp2c7, Fabp4, Fabp7, Fasn, G6pd, Kcne1, Ldlr, Lipe, Lpl, Pdk1, Psmc2, Ptgdr, Rxrb, Slc27a1 (PMID 17725831)
- Adipoq, Adrb1, Adrb2, Ide, Insr, Lep, Nampt, Ppara, Ppard, Retn, Slc2a4, Ucp2, Ucp3 (PMID 20184727)
- Acly, Gpam, Pnpla3, Srebf1 (PMID 19326039)
- Hsd11b1, Pah, Th (PMID 19793540)
- Cartpt (PMID 20339368)
- Serpina6 (PMID 9719451)

Oleoyl-estrone results in increased expression of mRNA:
- Cyp4b1, Cyp4f5, Insrr, Prmt1, Ralb, Rasa1, Tnf (PMID 17725831)
- Cyp11a1, Cyp11b1, Cyp1a1, Hsd3b1, Scarb1, Srd5a1 (PMID 19793540)
- Cpt1b, Pnpla2, Slc27a1 (PMID 19326039)
- Srebf1 (PMID 19545626)

Oleoyl-estrone results in decreased expression of protein:
- Cck, Ghrl (PMID 18848587)
- Ins1 (PMID 10340814)

Oleoyl-estrone affects the expression of protein:
- Lep (PMID 10340814)

Oleoyl-estrone results in increased expression of protein modified form:
- Pomc (PMID 10485330)

Oleoyl-estrone results in decreased expression of mRNA alternative form:
- Pparg (PMID 20184727)

Interactions in context:
- [Corticosterone co-treated with oleoyl-estrone] affects the expression of ACACA mRNA (PMID 19545626)
- [Corticosterone co-treated with oleoyl-estrone] affects the expression of ACLY mRNA (PMID 19545626)
- [Corticosterone co-treated with oleoyl-estrone] affects the expression of FASN mRNA (PMID 19545626)
- [Corticosterone co-treated with oleoyl-estrone] affects the expression of SREBF1 mRNA (PMID 19545626)
